Methanogenesis, methylamine/dimethylamine/trimethylamine => methane
KEGG module M00563
Class: Pathway modules > Energy metabolism > Methane metabolism

[Reaction steps]
Step 1: Methylamine => 2-(Methylthio)ethanesulfonate. Methylamine + Coenzyme M <=> Ammonia + 2-(Methylthio)ethanesulfonate (R09998, EC 2.1.1.247, 2.1.1.248); catalysed by [methyl-Co(III) methylamine-specific corrinoid protein]:coenzyme M methyltransferase (mtbA, K14082), methylamine---corrinoid protein Co-methyltransferase (mtmB, K16176), monomethylamine corrinoid protein (mtmC, K16177).
Step 2: New starting compound: Dimethylamine => 2-(Methylthio)ethanesulfonate. Dimethylamine + Coenzyme M <=> 2-(Methylthio)ethanesulfonate + Methylamine (R09999, EC 2.1.1.247, 2.1.1.249); catalysed by [methyl-Co(III) methylamine-specific corrinoid protein]:coenzyme M methyltransferase (mtbA, K14082), dimethylamine---corrinoid protein Co-methyltransferase (mtbB, K16178), dimethylamine corrinoid protein (mtbC, K16179).
Step 3: New starting compound: Trimethylamine => 2-(Methylthio)ethanesulfonate. Trimethylamine + Coenzyme M <=> 2-(Methylthio)ethanesulfonate + Dimethylamine (R09124, EC 2.1.1.247, 2.1.1.250); catalysed by [methyl-Co(III) methylamine-specific corrinoid protein]:coenzyme M methyltransferase (mtbA, K14082), trimethylamine---corrinoid protein Co-methyltransferase (mttB, K14083), trimethylamine corrinoid protein (mttC, K14084).
Step 4: 2-(Methylthio)ethanesulfonate + Coenzyme B => Methane + Coenzyme M 7-mercaptoheptanoylthreonine-phosphate heterodisulfide. Coenzyme B + 2-(Methylthio)ethanesulfonate <=> Coenzyme M 7-mercaptoheptanoylthreonine-phosphate heterodisulfide + Methane (R04541, EC 2.8.4.1); catalysed by methyl-coenzyme M reductase alpha subunit (mcrA, K00399), methyl-coenzyme M reductase beta subunit (mcrB, K00401), methyl-coenzyme M reductase gamma subunit (mcrG, K00402).
Step 5: Coenzyme M 7-mercaptoheptanoylthreonine-phosphate heterodisulfide => Coenzyme B. Coenzyme B + Coenzyme M + 2 Oxidized ferredoxin <=> Coenzyme M 7-mercaptoheptanoylthreonine-phosphate heterodisulfide + 2 Reduced ferredoxin + 2 H+ (R11931, EC 1.8.7.3); catalysed by heterodisulfide reductase subunit A2 (hdrA2, K03388), heterodisulfide reductase subunit B2 (hdrB2, K03389), heterodisulfide reductase subunit C2 (hdrC2, K03390), heterodisulfide reductase subunit A1 (hdrA1, K22480), heterodisulfide reductase subunit B1 (hdrB1, K22481), heterodisulfide reductase subunit C1 (hdrC1, K22482). Alternatively: Coenzyme M 7-mercaptoheptanoylthreonine-phosphate heterodisulfide + Dihydromethanophenazine <=> Coenzyme B + Coenzyme M + Methanophenazine (R04540, EC 1.8.98.1); catalysed by heterodisulfide reductase subunit D (hdrD, K08264), heterodisulfide reductase subunit E (hdrE, K08265). Alternatively: Coenzyme B + Coenzyme M + 2 Coenzyme F420 + 2 Reduced ferredoxin + 2 H+ <=> Coenzyme M 7-mercaptoheptanoylthreonine-phosphate heterodisulfide + 2 Reduced coenzyme F420 + 2 Oxidized ferredoxin (R11928, EC 1.8.98.4); catalysed by heterodisulfide reductase subunit A2 (hdrA2, K03388), heterodisulfide reductase subunit B2 (hdrB2, K03389), heterodisulfide reductase subunit C2 (hdrC2, K03390). Alternatively: Coenzyme B + Coenzyme M + 2 Reduced ferredoxin + 2 H+ <=> Coenzyme M 7-mercaptoheptanoylthreonine-phosphate heterodisulfide + 2 Oxidized ferredoxin + 2 Hydrogen (R11943, EC 1.8.98.5); catalysed by heterodisulfide reductase subunit A2 (hdrA2, K03388), heterodisulfide reductase subunit B2 (hdrB2, K03389), heterodisulfide reductase subunit C2 (hdrC2, K03390), F420-non-reducing hydrogenase large subunit (mvhA, vhuA, K14126), F420-non-reducing hydrogenase iron-sulfur subunit (mvhD, vhuD, K14127), F420-non-reducing hydrogenase small subunit (mvhG, vhuG, K14128). Alternatively: Coenzyme B + Coenzyme M + 2 Reduced ferredoxin + 2 CO2 + 2 H+ <=> Coenzyme M 7-mercaptoheptanoylthreonine-phosphate heterodisulfide + 2 Oxidized ferredoxin + 2 Formate (R11944, EC 1.8.98.6); catalysed by formate dehydrogenase (coenzyme F420) beta subunit (fdhB, K00125), heterodisulfide reductase subunit A2 (hdrA2, K03388), heterodisulfide reductase subunit B2 (hdrB2, K03389), heterodisulfide reductase subunit C2 (hdrC2, K03390), F420-non-reducing hydrogenase iron-sulfur subunit (mvhD, vhuD, K14127), formate dehydrogenase (coenzyme F420) alpha subunit (fdhA, K22516).

[Required orthologs, block by block]
Step 1: [methyl-Co(III) methylamine-specific corrinoid protein]:coenzyme M methyltransferase (mtbA, K14082)
Step 2: [complex of monomethylamine corrinoid protein (mtmC, K16177) + optionally methylamine---corrinoid protein Co-methyltransferase (mtmB, K16176)] or [complex of dimethylamine corrinoid protein (mtbC, K16179) + optionally dimethylamine---corrinoid protein Co-methyltransferase (mtbB, K16178)] or [complex of trimethylamine corrinoid protein (mttC, K14084) + optionally trimethylamine---corrinoid protein Co-methyltransferase (mttB, K14083)]
Step 3: complex of methyl-coenzyme M reductase alpha subunit (mcrA, K00399) + methyl-coenzyme M reductase beta subunit (mcrB, K00401) + methyl-coenzyme M reductase gamma subunit (mcrG, K00402)
Step 4: [complex of heterodisulfide reductase subunit A1 (hdrA1, K22480) + heterodisulfide reductase subunit B1 (hdrB1, K22481) + heterodisulfide reductase subunit C1 (hdrC1, K22482)] or [complex of heterodisulfide reductase subunit A2 (hdrA2, K03388) + heterodisulfide reductase subunit B2 (hdrB2, K03389) + heterodisulfide reductase subunit C2 (hdrC2, K03390)] or [complex of heterodisulfide reductase subunit D (hdrD, K08264) + heterodisulfide reductase subunit E (hdrE, K08265)] or [complex of heterodisulfide reductase subunit A2 (hdrA2, K03388) + heterodisulfide reductase subunit B2 (hdrB2, K03389) + heterodisulfide reductase subunit C2 (hdrC2, K03390) + F420-non-reducing hydrogenase iron-sulfur subunit (mvhD, vhuD, K14127) + [[complex of F420-non-reducing hydrogenase large subunit (mvhA, vhuA, K14126) + F420-non-reducing hydrogenase small subunit (mvhG, vhuG, K14128)] or [complex of formate dehydrogenase (coenzyme F420) alpha subunit (fdhA, K22516) + formate dehydrogenase (coenzyme F420) beta subunit (fdhB, K00125)]]]

[Logical definition]
K14082 ((K16177-K16176),(K16179-K16178),(K14084-K14083)) (K00399+K00401+K00402) ((K22480+K22481+K22482),(K03388+K03389+K03390),(K08264+K08265),(K03388+K03389+K03390+K14127+((K14126+K14128),(K22516+K00125))))

[Organisms with the complete set]
* 45 genomes: Archaea 42, Other 3
* Including Methanosarcina barkeri Fusaro, Methanosarcina barkeri MS, Methanosarcina barkeri Wiesmoor, Methanosarcina barkeri 227, Methanosarcina barkeri 3, Methanosarcina acetivorans

[Pathways]
* Methane metabolism (map00680)
* Metabolic pathways (map01100)
* Microbial metabolism in diverse environments (map01120)
* Carbon metabolism (map01200)

[References]
* Burke SA et al. Clustered genes encoding the methyltransferases of methanogenesis from monomethylamine. J Bacteriol 180:3432-40 (1998) PMID:9642198
* Rother M and Krzycki JA. Selenocysteine, pyrrolysine, and the unique energy metabolism of methanogenic archaea. Archaea 2010:453642 (2010) doi:10.1155/2010/453642
* Pritchett MA and Metcalf WW. Genetic, physiological and biochemical characterization of multiple methanol methyltransferase isozymes in Methanosarcina acetivorans C2A. Mol Microbiol 56:1183-94 (2005) doi:10.1111/j.1365-2958.2005.04616.x
* Soares JA et al. The residue mass of L-pyrrolysine in three distinct methylamine methyltransferases. J Biol Chem 280:36962-9 (2005) doi:10.1074/jbc.M506402200
